One subsystem of Sco-GEM, a genome-scale metabolic model of Streptomyces coelicolor A3(2): 1 reaction and 1 gene.
The model file names no subsystems; reactions are grouped by the subsystem or pathway that their identifiers have in BiGG, VMH, KEGG or MetaCyc, so a group may be only a fragment of its pathway.

1. thymidylate synthase (Flavin-dependent), EC 2.1.1.45
   dUMP + Reduced FMN + 5,10-Methylenetetrahydrofolate -> dTMP + FMN + 5,6,7,8-Tetrahydrofolate  (cytoplasm)
   Genes: thyX

Subsystem: Nucleotide interconversion